EC 1.14.11.66: [histone H3]-trimethyl-L-lysine9 demethylase (BRENDA) (part 3 of 7)

IC50:
- 0.001 mM for NCDM-32 (pH and temperature not specified in the publication); Homo sapiens [Holowatyj 2013]
- 0.0021 mM for 5-(anilinomethyl)quinolin-8-ol (pH and temperature not specified in the publication); Homo sapiens [Holowatyj 2013]
- 0.003 mM for 3-(9-(dimethylamino)-N-hydroxynonanamido)propanoic acid (pH 7.5, 37°C, recombinant enzyme); Homo sapiens [Morera 2016]
- 0.0034 mM for methylstat (pH and temperature not specified in the publication); Homo sapiens [Holowatyj 2013]
- 0.0068 mM for 3-[hydroxy-[8-[[(1R)-2-(hydroxyamino)-2-oxo-1-[(4-phenylphenyl)methyl]ethyl]amino]-8-oxo-octanoyl]amino]propanoic acid (pH 7.5, 37°C, recombinant enzyme); Homo sapiens [Morera 2016]
- 0.0068 mM for methyl 3-[hydroxy-[8-[[(1S)-2-(hydroxyamino)-2-oxo-1-[(4-phenylphenyl)methyl]ethyl]amino]-8-oxo-octanoyl]amino]propanoate (pH 7.5, 37°C, recombinant enzyme); Homo sapiens [Morera 2016]
- 0.0085 mM for 8-(hydroxyamino)-N-[(1S)-2-(hydroxyamino)-2-oxo-1-[(4-phenylphenyl)methyl]ethyl]-8-oxo-octanamide (pH 7.5, 37°C, recombinant enzyme); Homo sapiens [Morera 2016]
- 0.0136 mM for 3-[hydroxy-[8-[[(1S)-2-(hydroxyamino)-2-oxo-1-[(4-phenylphenyl)methyl]ethyl]amino]-8-oxo-octanoyl]amino]propanoic acid (pH 7.5, 37°C, recombinant enzyme); Homo sapiens [Morera 2016]
- 0.0137 mM for caffeic acid (pH and temperature not specified in the publication); Homo sapiens [Holowatyj 2013]
- 0.0143 mM for tert-butyl (2S)-2-[[8-(hydroxyamino)-8-oxo-octanoyl]amino]-3-(4-phenylphenyl)propanoate (pH 7.5, 37°C, recombinant enzyme); Homo sapiens [Morera 2016]
- 0.0145 mM for N1-((3'-chloro-6-methoxy-[1,1'-biphenyl]-3-yl)methyl)-N8-hydroxyoctanediamide (pH 7.5, 37°C, recombinant enzyme); Homo sapiens [Morera 2016]
- 0.0166 mM for N1-(2-(3'-chloro-6-methoxy-[1,1'-biphenyl]-3-yl)ethyl)-N8-hydroxyoctanediamide (pH 7.5, 37°C, recombinant enzyme); Homo sapiens [Morera 2016]
- 0.0171 mM for methyl (2S)-2-[[8-[hydroxy-(3-methoxy-3-oxo-propyl)amino]-8-oxo-octanoyl]amino]-3-(4-phenylphenyl)propanoate (pH 7.5, 37°C, recombinant enzyme); Homo sapiens [Morera 2016]
- 0.0188 mM for N1-(2-(3'-chloro-6-hydroxy-[1,1'-biphenyl]-3-yl)ethyl)-N8-hydroxyoctanediamide (pH 7.5, 37°C, recombinant enzyme); Homo sapiens [Morera 2016]
- 0.0254 mM for methyl (S)-3-([1,1'-biphenyl]-4-yl)-2-(8-(hydroxyamino)-8-oxooctanamido)propanoate (pH 7.5, 37°C, recombinant enzyme); Homo sapiens [Morera 2016]
- 0.0254 mM for SW55 (pH 7.5, 37°C, recombinant enzyme); Homo sapiens [Morera 2016]
- 0.0258 mM for methyl (2S)-2-[[4-[3-(hydroxyamino)-3-oxo-propyl]benzoyl]amino]-3-(4-phenylphenyl)propanoate (pH 7.5, 37°C, recombinant enzyme); Homo sapiens [Morera 2016]
- 0.0276 mM for methyl 3-(3'-chloro-6-hydroxy-[1,1'-biphenyl]-3-yl)-2-(8-(hydroxyamino)-8-oxooctanamido)propanoate (pH 7.5, 37°C, recombinant enzyme); Homo sapiens [Morera 2016]
- 0.029 mM for methyl (S)-3-(3'-fluoro-6-hydroxy-[1,1'-biphenyl]-3-yl)-2-(8-(hydroxyamino)-8-oxooctanamido)propanoate (pH 7.5, 37°C, recombinant enzyme); Homo sapiens [Morera 2016]
- 0.0302 mM for tert-butyl benzo[b]tellurophen-2-ylmethylcarbamate (37°C, pH not specified in the publication); Homo sapiens [Kim 2019]
- 0.037 mM for 2-(2-((chroman-6-ylmethyl)amino)pyrimidin-4-yl)isonicotinic acid (pH 7.5, 37°C, recombinant enzyme); Homo sapiens [Morera 2016]
- 0.0371 mM for 3-[hydroxy-[8-[[(1S)-2-methoxy-2-oxo-1-[(4-phenylphenyl)methyl]ethyl]amino]-8-oxo-octanoyl]amino]propanoic acid (pH 7.5, 37°C, recombinant enzyme); Homo sapiens [Morera 2016]
- 0.0466 mM for 5-tetrazolyl acetohydrazide (pH 7.5, 37°C, recombinant enzyme); Homo sapiens [Morera 2016]
- 0.0476 mM for methyl (S)-3-(3'-cyano-6-hydroxy-[1,1'-biphenyl]-3-yl)-2-(8-(hydroxyamino)-8-oxooctanamido)propanoate (pH 7.5, 37°C, recombinant enzyme); Homo sapiens [Morera 2016]
- 0.0483 mM for methyl (S)-3-(4'-chloro-6-hydroxy-[1,1'-biphenyl]-3-yl)-2-(8-(hydroxyamino)-8-oxooctanamido)propanoate (pH 7.5, 37°C, recombinant enzyme); Homo sapiens [Morera 2016]
- 0.0522 mM for methyl (S)-3-(4'-fluoro-6-hydroxy-[1,1'-biphenyl]-3-yl)-2-(8-(hydroxyamino)-8-oxooctanamido)propanoate (pH 7.5, 37°C, recombinant enzyme); Homo sapiens [Morera 2016]
- 0.0548 mM for methyl (S)-3-(4'-cyano-6-hydroxy-[1,1'-biphenyl]-3-yl)-2-(8-(hydroxyamino)-8-oxooctanamido)propanoate (pH 7.5, 37°C, recombinant enzyme); Homo sapiens [Morera 2016]
- 0.056 mM for methyl (2S)-2-[[7-[hydroxy-(3-methoxy-3-oxo-propyl)amino]-7-oxo-heptanoyl]amino]-3-(4-phenylphenyl)propanoate (pH 7.5, 37°C, recombinant enzyme); Homo sapiens [Morera 2016]
- 0.0563 mM for methyl (S)-3-(2'-chloro-6-hydroxy-[1,1'-biphenyl]-3-yl)-2-(8-(hydroxyamino)-8-oxooctanamido)propanoate (pH 7.5, 37°C, recombinant enzyme); Homo sapiens [Morera 2016]
- 0.0606 mM for 3-[hydroxy-[7-[[(1S)-2-methoxy-2-oxo-1-[(4-phenylphenyl)methyl]ethyl]amino]-7-oxo-heptanoyl]amino]propanoic acid (pH 7.5, 37°C, recombinant enzyme); Homo sapiens [Morera 2016]
- 0.0703 mM for 3-[hydroxy-[5-[[(1S)-2-(hydroxyamino)-2-oxo-1-[(4-phenylphenyl)methyl]ethyl]amino]-5-oxo-pentanoyl]amino]propanoic acid (pH 7.5, 37°C, recombinant enzyme); Homo sapiens [Morera 2016]
- 0.0706 mM for methyl (2S)-2-[[7-(hydroxyamino)-7-oxo-heptanoyl]amino]-3-(4-phenylphenyl)propanoate (pH 7.5, 37°C, recombinant enzyme); Homo sapiens [Morera 2016]
- 0.079 mM for (R)-2-hydroxyglutarate (pH and temperature not specified in the publication); Homo sapiens [Holowatyj 2013]
- 0.0939 mM for methyl (S)-3-(6-hydroxy-[1,1'-biphenyl]-3-yl)-2-(8-(hydroxyamino)-8-oxooctanamido)propanoate (pH 7.5, 37°C, recombinant enzyme); Homo sapiens [Morera 2016]
- 0.097 mM for (S)-2-hydroxyglutarate (pH and temperature not specified in the publication); Homo sapiens [Holowatyj 2013]
- 0.147 mM for dimethyl 4-hydroxy-1H-pyrazole-3,5-dicarboxylate (pH and temperature not specified in the publication); Homo sapiens [Holowatyj 2013]
- 0.2 mM for 3-[hydroxy-[5-[[(1R)-2-(hydroxyamino)-2-oxo-1-[(4-phenylphenyl)methyl]ethyl]amino]-5-oxo-pentanoyl]amino]propanoic acid (pH 7.5, 37°C, recombinant enzyme); Homo sapiens [Morera 2016]
- 0.2 mM for N-[(1S)-2-(hydroxyamino)-2-oxo-1-[(4-phenylphenyl)methyl]ethyl]heptanamide (pH 7.5, 37°C, recombinant enzyme); Homo sapiens [Morera 2016]
- 0.201 mM for tert-butyl (2S)-2-[[8-(hydroxyamino)-8-oxo-octanoyl]amino]-3-phenyl-propanoate (pH 7.5, 37°C, recombinant enzyme); Homo sapiens [Morera 2016]
- 0.5 mM for N-oxalylglycine (pH and temperature not specified in the publication); Homo sapiens [Holowatyj 2013]

KM:
- determination of RNA binding kinetics of recombinant His-tagged full-length enzyme and N-terminal region of KDM4D, KD with 100 nt RNA is about 20 nM and 80 nM, respectively, while it is 15 nM for the catalytically inactive enzyme mutant KDM4D-N202M. The constants are higher for fluorescein labeled 22 nt RNA with 126 nM for the recombinant His-tagged full-length enzyme and 1217 nM for the N-terminal region of KDM4D, overview; Homo sapiens [Zoabi 2014]
- steady-state kinetic analysis of KDM4A1-359 with respect to 2-oxoglutarate and a 15mer histone peptide substrate H31-15K9me3; Homo sapiens [Hancock 2017]
- steady-state kinetics for H3K9 demethylation activity of the enzyme, overview; Homo sapiens [Hancock 2017]
- 0.023 mM for [histone H3]-N6,N6,N6-trimethyl-L-lysine 9 (pH and temperature not specified in the publication, recombinant isozyme KDM4E); Homo sapiens [Hillringhaus 2011b]
- 0.023 mM for histone H3 N6,N6,N6-trimethyl-L-lysine9 (KDM4E, pH and temperature not specified in the publication); Homo sapiens [Hillringhaus 2011a]
- 0.0232 mM for H31-15K9me3 (pH 7.5, 37°C, recombinant enzyme); Homo sapiens [Hancock 2017]
- 0.0232 mM for H31-15K9me3 (pH and temperature not specified in the publication); Homo sapiens [Hancock 2017]
- 0.0247 mM for 2-oxoglutarate (pH 7.5, 37°C, recombinant enzyme); Homo sapiens [Hancock 2017]
- 0.0247 mM for 2-oxoglutarate (pH and temperature not specified in the publication); Homo sapiens [Hancock 2017]
- 0.025 mM for [histone H3]-N6,N6-dimethyl-L-lysine 9 (pH and temperature not specified in the publication, recombinant isozyme KDM4E); Homo sapiens [Hillringhaus 2011b]
- 0.025 mM for histone H3 N6,N6-dimethyl-L-lysine9 (KDM4E, pH and temperature not specified in the publication); Homo sapiens [Hillringhaus 2011a]
- 0.031 mM for [histone H3]-N6,N6,N6-trimethyl-L-lysine 9 (pH and temperature not specified in the publication, recombinant isozyme KDM4B); Homo sapiens [Hillringhaus 2011b]
- 0.031 mM for histone H3 N6,N6,N6-trimethyl-L-lysine9 (KDM4B, pH and temperature not specified in the publication); Homo sapiens [Hillringhaus 2011a]
- 0.037 mM for [histone H3]-N6,N6,N6-trimethyl-L-lysine 9 (pH and temperature not specified in the publication, recombinant isozyme KDM4D); Homo sapiens [Hillringhaus 2011b]
- 0.037 mM for histone H3 N6,N6,N6-trimethyl-L-lysine9 (KDM4D, pH and temperature not specified in the publication); Homo sapiens [Hillringhaus 2011a]
- 0.045 mM for [histone H3]-N6,N6,N6-trimethyl-L-lysine 9 (pH and temperature not specified in the publication, recombinant isozyme KDM4A); Homo sapiens [Hillringhaus 2011b]
- 0.045 mM for histone H3 N6,N6,N6-trimethyl-L-lysine9 (KDM4A, pH and temperature not specified in the publication); Homo sapiens [Hillringhaus 2011a]
- 0.048 mM for [histone H3]-N6,N6,N6-trimethyl-L-lysine 9 (pH and temperature not specified in the publication, recombinant isozyme KDM4C); Homo sapiens [Hillringhaus 2011b]
- 0.048 mM for histone H3 N6,N6,N6-trimethyl-L-lysine9 (KDM4C, pH and temperature not specified in the publication); Homo sapiens [Hillringhaus 2011a]
- 0.05 mM for [histone H3]-N6,N6-dimethyl-L-lysine 9 (pH and temperature not specified in the publication, recombinant isozyme KDM4B); Homo sapiens [Hillringhaus 2011b]
- 0.05 mM for histone H3 N6,N6-dimethyl-L-lysine9 (KDM4B, pH and temperature not specified in the publication); Homo sapiens [Hillringhaus 2011a]
- 0.066 mM for [histone H3]-N6,N6-dimethyl-L-lysine 9 (pH and temperature not specified in the publication, recombinant isozyme KDM4C); Homo sapiens [Hillringhaus 2011b]
- 0.066 mM for histone H3 N6,N6-dimethyl-L-lysine9 (KDM4C, pH and temperature not specified in the publication); Homo sapiens [Hillringhaus 2011a]
- 0.071 mM for [histone H3]-N6,N6,N6-trimethyl-L-lysine 9 (pH 7.3, 37°C, recombinant enzyme); Homo sapiens [Couture 2007]
- 0.073 mM for [histone H3]-N6,N6-dimethyl-L-lysine 9 (pH and temperature not specified in the publication, recombinant isozyme KDM4A); Homo sapiens [Hillringhaus 2011b]
- 0.073 mM for histone H3 N6,N6-dimethyl-L-lysine9 (KDM4A, pH and temperature not specified in the publication); Homo sapiens [Hillringhaus 2011a]
- 0.074 mM for [histone H3]-N6,N6-dimethyl-L-lysine 9 (pH and temperature not specified in the publication, recombinant isozyme KDM4D); Homo sapiens [Hillringhaus 2011b]
- 0.074 mM for histone H3 N6,N6-dimethyl-L-lysine9 (KDM4D, pH and temperature not specified in the publication); Homo sapiens [Hillringhaus 2011a]
- 0.11 mM for [histone H3, A7H]-N6,N6,N6-trimethyl-L-lysine 9 (pH 7.3, 37°C, recombinant enzyme); Homo sapiens [Couture 2007]
- 0.173 mM for O2 (pH 7.5, 37°C, recombinant enzyme); Homo sapiens [Hancock 2017]
- 0.173 mM for O2 (pH and temperature not specified in the publication); Homo sapiens [Hancock 2017]
- 0.18 mM for [histone H3, A7R]-N6,N6,N6-trimethyl-L-lysine 9 (pH 7.3, 37°C, recombinant enzyme); Homo sapiens [Couture 2007]
- 0.93 mM for [histone H3, G12P]-N6,N6,N6-trimethyl-L-lysine 9 (pH 7.3, 37°C, recombinant enzyme); Homo sapiens [Couture 2007]

kcat:
- 0.00012 s-1 for [histone H3, G12P]-N6,N6,N6-trimethyl-L-lysine 9 (pH 7.3, 37°C, recombinant enzyme); Homo sapiens [Couture 2007]
- 0.000183 s-1 for [histone H3, A7H]-N6,N6,N6-trimethyl-L-lysine 9 (pH 7.3, 37°C, recombinant enzyme); Homo sapiens [Couture 2007]
- 0.000183 s-1 for [histone H3, A7R]-N6,N6,N6-trimethyl-L-lysine 9 (pH 7.3, 37°C, recombinant enzyme); Homo sapiens [Couture 2007]
- 0.00025 s-1 for [histone H3]-N6,N6,N6-trimethyl-L-lysine 9 (pH 7.3, 37°C, recombinant enzyme); Homo sapiens [Couture 2007]
- 0.0029 s-1 for [histone H3]-N6,N6-dimethyl-L-lysine 9 (pH and temperature not specified in the publication, recombinant isozyme KDM4A); Homo sapiens [Hillringhaus 2011b]
- 0.0029 s-1 for histone H3 N6,N6-dimethyl-L-lysine9 (KDM4A, pH and temperature not specified in the publication); Homo sapiens [Hillringhaus 2011a]
- 0.005 s-1 for histone H3 N6,N6-dimethyl-L-lysine9 (KDM4B, pH and temperature not specified in the publication); Homo sapiens [Hillringhaus 2011a]
- 0.0072 s-1 for histone H3 N6,N6-dimethyl-L-lysine9 (KDM4C, pH and temperature not specified in the publication); Homo sapiens [Hillringhaus 2011a]
- 0.01 s-1 for [histone H3]-N6,N6,N6-trimethyl-L-lysine 9 (pH and temperature not specified in the publication, recombinant isozyme KDM4A); Homo sapiens [Hillringhaus 2011b]
- 0.01 s-1 for histone H3 N6,N6,N6-trimethyl-L-lysine9 (KDM4A, pH and temperature not specified in the publication); Homo sapiens [Hillringhaus 2011a]
- 0.012 s-1 for [histone H3]-N6,N6-dimethyl-L-lysine 9 (pH and temperature not specified in the publication, recombinant isozyme KDM4D); Homo sapiens [Hillringhaus 2011b]
- 0.012 s-1 for histone H3 N6,N6-dimethyl-L-lysine9 (KDM4D, pH and temperature not specified in the publication); Homo sapiens [Hillringhaus 2011a]
- 0.015 s-1 for [histone H3]-N6,N6,N6-trimethyl-L-lysine 9 (pH and temperature not specified in the publication, recombinant isozyme KDM4D); Homo sapiens [Hillringhaus 2011b]
- 0.015 s-1 for histone H3 N6,N6,N6-trimethyl-L-lysine9 (KDM4D, pH and temperature not specified in the publication); Homo sapiens [Hillringhaus 2011a]
- 0.028 s-1 for [histone H3]-N6,N6,N6-trimethyl-L-lysine 9 (pH and temperature not specified in the publication, recombinant isozyme KDM4B); Homo sapiens [Hillringhaus 2011b]
- 0.028 s-1 for histone H3 N6,N6,N6-trimethyl-L-lysine9 (KDM4B, pH and temperature not specified in the publication); Homo sapiens [Hillringhaus 2011a]
- 0.029 s-1 for [histone H3]-N6,N6,N6-trimethyl-L-lysine 9 (pH and temperature not specified in the publication, recombinant isozyme KDM4C); Homo sapiens [Hillringhaus 2011b]
- 0.029 s-1 for histone H3 N6,N6,N6-trimethyl-L-lysine9 (KDM4C, pH and temperature not specified in the publication); Homo sapiens [Hillringhaus 2011a]
- 0.05 s-1 for [histone H3]-N6,N6-dimethyl-L-lysine 9 (pH and temperature not specified in the publication, recombinant isozyme KDM4B); Homo sapiens [Hillringhaus 2011b]
- 0.065 s-1 for [histone H3]-N6,N6-dimethyl-L-lysine 9 (pH and temperature not specified in the publication, recombinant isozyme KDM4E); Homo sapiens [Hillringhaus 2011b]
- 0.065 s-1 for histone H3 N6,N6-dimethyl-L-lysine9 (KDM4E, pH and temperature not specified in the publication); Homo sapiens [Hillringhaus 2011a]
- 0.072 s-1 for [histone H3]-N6,N6-dimethyl-L-lysine 9 (pH and temperature not specified in the publication, recombinant isozyme KDM4C); Homo sapiens [Hillringhaus 2011b]
- 0.076 s-1 for [histone H3]-N6,N6,N6-trimethyl-L-lysine 9 (pH and temperature not specified in the publication, recombinant isozyme KDM4E); Homo sapiens [Hillringhaus 2011b]
- 0.076 s-1 for histone H3 N6,N6,N6-trimethyl-L-lysine9 (KDM4E, pH and temperature not specified in the publication); Homo sapiens [Hillringhaus 2011a]

kcat/KM:
- 0.00013 mM-1 s-1 for [histone H3, G12P]-N6,N6,N6-trimethyl-L-lysine 9 (pH 7.3, 37°C, recombinant enzyme); Homo sapiens [Couture 2007]
- 0.00102 mM-1 s-1 for [histone H3, A7R]-N6,N6,N6-trimethyl-L-lysine 9 (pH 7.3, 37°C, recombinant enzyme); Homo sapiens [Couture 2007]
- 0.00166 mM-1 s-1 for [histone H3, A7H]-N6,N6,N6-trimethyl-L-lysine 9 (pH 7.3, 37°C, recombinant enzyme); Homo sapiens [Couture 2007]
- 0.0035 mM-1 s-1 for [histone H3]-N6,N6,N6-trimethyl-L-lysine 9 (pH 7.3, 37°C, recombinant enzyme); Homo sapiens [Couture 2007]
- 0.0397 mM-1 s-1 for [histone H3]-N6,N6-dimethyl-L-lysine 9 (pH and temperature not specified in the publication, recombinant isozyme KDM4A); Homo sapiens [Hillringhaus 2011b]
- 0.162 mM-1 s-1 for [histone H3]-N6,N6-dimethyl-L-lysine 9 (pH and temperature not specified in the publication, recombinant isozyme KDM4D); Homo sapiens [Hillringhaus 2011b]
- 0.222 mM-1 s-1 for [histone H3]-N6,N6,N6-trimethyl-L-lysine 9 (pH and temperature not specified in the publication, recombinant isozyme KDM4A); Homo sapiens [Hillringhaus 2011b]
- 0.405 mM-1 s-1 for [histone H3]-N6,N6,N6-trimethyl-L-lysine 9 (pH and temperature not specified in the publication, recombinant isozyme KDM4D); Homo sapiens [Hillringhaus 2011b]
- 0.604 mM-1 s-1 for [histone H3]-N6,N6,N6-trimethyl-L-lysine 9 (pH and temperature not specified in the publication, recombinant isozyme KDM4C); Homo sapiens [Hillringhaus 2011b]
- 0.903 mM-1 s-1 for [histone H3]-N6,N6,N6-trimethyl-L-lysine 9 (pH and temperature not specified in the publication, recombinant isozyme KDM4B); Homo sapiens [Hillringhaus 2011b]
- 1 mM-1 s-1 for [histone H3]-N6,N6-dimethyl-L-lysine 9 (pH and temperature not specified in the publication, recombinant isozyme KDM4B); Homo sapiens [Hillringhaus 2011b]
- 1.09 mM-1 s-1 for [histone H3]-N6,N6-dimethyl-L-lysine 9 (pH and temperature not specified in the publication, recombinant isozyme KDM4C); Homo sapiens [Hillringhaus 2011b]
- 10 mM-1 s-1 for histone H3 N6,N6-dimethyl-L-lysine9 (KDM4B, pH and temperature not specified in the publication); Homo sapiens [Hillringhaus 2011a]
- 11 mM-1 s-1 for histone H3 N6,N6-dimethyl-L-lysine9 (KDM4C, pH and temperature not specified in the publication); Homo sapiens [Hillringhaus 2011a]
- 16 mM-1 s-1 for histone H3 N6,N6-dimethyl-L-lysine9 (KDM4D, pH and temperature not specified in the publication); Homo sapiens [Hillringhaus 2011a]
- 2.6 mM-1 s-1 for [histone H3]-N6,N6-dimethyl-L-lysine 9 (pH and temperature not specified in the publication, recombinant isozyme KDM4E); Homo sapiens [Hillringhaus 2011b]
- 22 mM-1 s-1 for histone H3 N6,N6,N6-trimethyl-L-lysine9 (KDM4A, pH and temperature not specified in the publication); Homo sapiens [Hillringhaus 2011a]
- 260 mM-1 s-1 for histone H3 N6,N6-dimethyl-L-lysine9 (KDM4E, pH and temperature not specified in the publication); Homo sapiens [Hillringhaus 2011a]
- 3.304 mM-1 s-1 for [histone H3]-N6,N6,N6-trimethyl-L-lysine 9 (pH and temperature not specified in the publication, recombinant isozyme KDM4E); Homo sapiens [Hillringhaus 2011b]
- 330 mM-1 s-1 for histone H3 N6,N6,N6-trimethyl-L-lysine9 (KDM4E, pH and temperature not specified in the publication); Homo sapiens [Hillringhaus 2011a]
- 4 mM-1 s-1 for histone H3 N6,N6-dimethyl-L-lysine9 (KDM4A, pH and temperature not specified in the publication); Homo sapiens [Hillringhaus 2011a]
- 41 mM-1 s-1 for histone H3 N6,N6,N6-trimethyl-L-lysine9 (KDM4D, pH and temperature not specified in the publication); Homo sapiens [Hillringhaus 2011a]
- 60 mM-1 s-1 for histone H3 N6,N6,N6-trimethyl-L-lysine9 (KDM4C, pH and temperature not specified in the publication); Homo sapiens [Hillringhaus 2011a]
- 90 mM-1 s-1 for histone H3 N6,N6,N6-trimethyl-L-lysine9 (KDM4B, pH and temperature not specified in the publication); Homo sapiens [Hillringhaus 2011a]

Specific activity:
- specific isozyme activities with non-histone substrates, overview; Homo sapiens [Ponnaluri 2009a]
- 0.00029 µmol/min/mg (recombinant isozyme JMJD2B, pH 7.5, 22°C, substrate H3K9me3); Homo sapiens [Ponnaluri 2009b]
- 0.00029 µmol/min/mg (recombinant purified isozyme JMJD2B, substrate histone H3K9); Homo sapiens [Ponnaluri 2009a]
- 0.0004 µmol/min/mg (recombinant isozyme JMJD2B, pH 7.5, 22°C, substrate CSB-K297me3); Homo sapiens [Ponnaluri 2009b]
- 0.0005 µmol/min/mg (recombinant isozyme JMJD2C, pH 7.5, 22°C, substrate H3K9me3); Homo sapiens [Ponnaluri 2009b]
- 0.0005 µmol/min/mg (recombinant purified isozyme JMJD2C, substrate histone H3K9); Homo sapiens [Ponnaluri 2009a]
- 0.0006 µmol/min/mg (recombinant isozyme JMJD2A, pH 7.5, 22°C, substrate CSB-K448me3); Homo sapiens [Ponnaluri 2009b]
- 0.00064 µmol/min/mg (recombinant isozyme JMJD2A, pH 7.5, 22°C, substrate CSB-K297me3); Homo sapiens [Ponnaluri 2009b]
- 0.00095 µmol/min/mg (recombinant isozyme JMJD2B, pH 7.5, 22°C, substrate CDYL1-K135me3); Homo sapiens [Ponnaluri 2009b]
- 0.001 µmol/min/mg (recombinant isozyme JMJD2A, pH 7.5, 22°C, substrate CDYL1-K135me3); Homo sapiens [Ponnaluri 2009b]
- 0.001 µmol/min/mg (recombinant isozyme JMJD2A, pH 7.5, 22°C, substrate H3K9me3); Homo sapiens [Ponnaluri 2009b]
- 0.001 µmol/min/mg (recombinant purified isozyme JMJD2A, substrate histone H3K9); Homo sapiens [Ponnaluri 2009a]
- 0.0011 µmol/min/mg (recombinant isozyme JMJD2A, pH 7.5, 22°C, substrate CSB-K170me3); Homo sapiens [Ponnaluri 2009b]
- 0.00143 µmol/min/mg (recombinant isozyme JMJD2B, pH 7.5, 22°C, substrate CSB-K1054me3); Homo sapiens [Ponnaluri 2009b]
- 0.0015 µmol/min/mg (recombinant isozyme JMJD2C, pH 7.5, 22°C, substrate CSB-K297me3); Homo sapiens [Ponnaluri 2009b]
- 0.00163 µmol/min/mg (recombinant isozyme JMJD2C, pH 7.5, 22°C, substrate CSB-K1054me3); Homo sapiens [Ponnaluri 2009b]
- 0.00188 µmol/min/mg (recombinant isozyme JMJD2A, pH 7.5, 22°C, substrate WIZ-K305me3); Homo sapiens [Ponnaluri 2009b]
- 0.0019 µmol/min/mg (recombinant isozyme JMJD2A, pH 7.5, 22°C, substrate CSB-K1054me3); Homo sapiens [Ponnaluri 2009b]
- 0.0019 µmol/min/mg (recombinant isozyme JMJD2C, pH 7.5, 22°C, substrate CSB-K170me3); Homo sapiens [Ponnaluri 2009b]
- 0.002 µmol/min/mg (recombinant isozyme JMJD2B, pH 7.5, 22°C, substrate CSB-K170me3); Homo sapiens [Ponnaluri 2009b]
- 0.00212 µmol/min/mg (recombinant isozyme JMJD2C, pH 7.5, 22°C, substrate G9a-K185me3); Homo sapiens [Ponnaluri 2009b]
- 0.00232 µmol/min/mg (recombinant isozyme JMJD2C, pH 7.5, 22°C, substrate CSB-K448me3); Homo sapiens [Ponnaluri 2009b]
- 0.0024 µmol/min/mg (recombinant isozyme JMJD2B, pH 7.5, 22°C, substrate G9a-K185me3); Homo sapiens [Ponnaluri 2009b]
- 0.0025 µmol/min/mg (recombinant isozyme JMJD2B, pH 7.5, 22°C, substrate CSB-K448me3); Homo sapiens [Ponnaluri 2009b]
- 0.0026 µmol/min/mg (recombinant isozyme JMJD2A, pH 7.5, 22°C, substrate G9a-K185me3); Homo sapiens [Ponnaluri 2009b]
- 0.0031 µmol/min/mg (recombinant isozyme JMJD2C, pH 7.5, 22°C, substrate WIZ-K305me3); Homo sapiens [Ponnaluri 2009b]
- 0.0034 µmol/min/mg (recombinant isozyme JMJD2C, pH 7.5, 22°C, substrate CDYL1-K135me3); Homo sapiens [Ponnaluri 2009b]
- 0.0035 µmol/min/mg (recombinant isozyme JMJD2B, pH 7.5, 22°C, substrate WIZ-K305me3); Homo sapiens [Ponnaluri 2009b]

Function:
- JMJD2B is important for breast cancer cell proliferation. JMJD2B and the hypoxia marker CA9 together stratify a subclass of breast cancer patients and predict a worse outcome of these breast cancers; Homo sapiens [Yang 2010]
- KDM4D is recruited to chromatin and recognizes its histone substrates. KDM4D binds RNA (isolated from HEK-293T cells) independently of its demethylase activity, and contains two non-canonical RNA binding domains: the first is within the N-terminal spanning amino acids 115 to 236, and the second is within the C-terminal spanning amino acids 348 to 523 of KDM4D. Three surface residues on KDM4D close to the JmjC domain, His115, Arg123 and Lys127, are aligned to specific residues on the cleavage factor known to bind RNA, interaction analysis, overview. RNA interactions with KDM4D N-terminal region are critical for its association with chromatin and subsequently for demethylating H3K9me3 in cells; Homo sapiens [Zoabi 2014]
- cellular demethylase activity of KDM4A demonstrates a graded response to oxygen concentration in U2OS cells. Analysis of the H3K27me3 (cf. EC 1.14.11.68) mark shows loss of this mark upon overexpression of KDM4A in normoxia, with a graded response to oxygen similar to that seen for H3K9me3, although less-pronounced. H3K27me3 is not a canonical substrate for KDM4A, hence, loss of this mark cannot be directly attributed to catalytic KDM4A activity. Effect of oxygen availability on the activity of the KDM4 subfamily member KDM4A, overview. A high level of O2 sensitivity both with isolated protein and in cells is observed; Homo sapiens [Hancock 2017]
- enzyme structure-function relationships and substrate selectivity, comparisons of KDM4 enzymes, overview; Homo sapiens [Hillringhaus 2011b]
- in H3K9me3- and H3K36me3-enzyme complexes, the peptides bind in the same directionality within the substrate binding cleft of JMJD2A, depositing the trimethyllysines into the active site. The majority of the interactions between the enzyme and H3 peptides involve hydrogen bond and van der Waals interactions with the backbone atoms in the substrates. The residues N-terminal to the trimethyllysines adopt a similar beta-strand-like conformation, while the C-terminal residues in the peptides adopt distinct binding modes. Mono-, di-, and trimethyllysines bind within a methylammonium binding pocket adjacent to the Fe(II) and 2-oxoglutarate binding sites in JMJD2A. This pocket is lined with an array of oxygen atoms that participate in direct contacts with zeta-methyl groups of the trimethylated substrate. Structure-activity analysis, overview; Homo sapiens [Marmorstein 2009b]
- in cells with a deficiency in the histone methyltransferase SUV39h, the level of full-length JMJD2b at chromocenters is reduced, corresponding to a global decrease in JMJD2b and H3K9me3. The PHD Zn-fingers and Tudor domains, which are removed in truncated JMJD2b, are responsible for the aberrant JMJD2b function. Nuclear patterns of full-length JMJD2b in comparison with truncated and mutated forms of JMJD2b, overview; Mus musculus [Bartova 2011]
- interaction between JMJD2A and substrate peptides largely involves the main chains of the enzyme and the peptide. The peptide-binding specificity is primarily determined by the primary structure of the peptide, which explains the specificity of JMJD2A for methylated H3K9 and H3K36 instead of other methylated residues such as H3K27. The specificity for a particular methyl group is affected by multiple factors, such as space and the electrostatic environment in the catalytic center of the enzyme. Mechanisms and specificity of histone demethylation, overview. Residues Q86, N88, D135, and Y175 are involved in the interaction with the peptide, whereas residues Y177, N290, S288, and T289 are involved in methyl group binding. K241 is proposed to recruit the O2 molecule into the catalytic center. Glycine residues at +3 or +4 in the substrate are essential for substrate specificity; Homo sapiens [Chen 2007]
- loss of JmjD2A leads to depletion of neural crest specifier genes, but causes no significant changes in the expression of several neural tube, ectodermal, neural plate, and border genes, or in markers of proliferation and apoptosis, overview; Gallus gallus [Strobl-Mazzulla 2010a]
- residue S288 modulates the methylation-state specificities of JMJD2 enzymes and other trimethyllysine-specific JmjC HDMs. The mechanisms by which JMJD2A discriminates against the demethylation of H3K4me and H4K20me. An alignment of the H3K4, H3K9, H3K36 and H4K20 methylation sites reveals substantial sequence diversity among the methylation motifs. The methylammonium-binding pocket is composed of the carbonyl oxygen of Gly170, the hydroxyl groups of Tyr177 and Ser288, and the carboxylate side chain of Glu190. Active site structure with bound substrate, overview; Homo sapiens [Couture 2007]
- substrate selectivity is determined by multiple interactions within the catalytic domain but outside the active site, structural basis of sequence celectivity between KDM4 members, overview. Ile71A, Asn86A, Ile87A, Gln88A, and Arg309A may not be required for binding of H3K9 substrate; Homo sapiens [Hillringhaus 2011a]
- the H3K9 trimethyl demethylase JMJD2B is an integral component of the H3K4-specific methyltransferase, the mixed-lineage leukemia (MLL) 2 complex; Homo sapiens [Shi 2011]
- the enzyme contains a Jumonji C (JmjC) domain; Mus musculus [Liu 2015]
- the mechanism for achieving methylation state selectivity involves the orientation of the substrate methyl groups towards a ferryl intermediate. Active site structure and mechanism of JMJD2A, overview; Homo sapiens [Ng 2007b]
- the molecular chaperon Hsp90 interacts with and stabilizes KDM4B protein, pharmacological inhibition of Hsp90 promotes ubiquitin-dependent proteasomal degradation of KDM4B, but not of KDM4C, suggesting that the turnover of these demethylases is regulated by distinct mechanisms, degradation is accompanied by increased methylation of H3K9. Hsp90 inhibition promotes KDM4B degradation and alters the methylation of H3K9; Homo sapiens [Ipenberg 2013]
- evolution (JMJD2A is a JmjC histone demethylase (HDM)); Homo sapiens [Couture 2007]
- evolution (KDM4A belongs to the KDM4 family); Homo sapiens [Black 2013]
- evolution (KDM4C is a member of the KDM4 subgroup of JmjC domain-containing proteins which catalyzes the demethylation of tri- and dimethylated lysine 9 and lysine 36 on histoneH3); Homo sapiens [Yuan 2016]
- evolution (enzyme CG15835 shows higher identity to mammalian JMJD2D (40%) than to any of the other mammalian JMJD2 isoforms (22%)); Drosophila melanogaster [Lloret-Llinares 2008]
- evolution (enzyme CG33182 shows higher identity to mammalian JMJD2D (40%) than to any of the other mammalian JMJD2 isoforms (22%)); Drosophila melanogaster [Lloret-Llinares 2008]
- evolution (human JMJD2 (KDM4) H3K9 and H3K36 demethylases can be divided into members that act on both H3K9 and H3K36 and H3K9 alone, structural and phylogenetic analysis, overview. KDM4D and -E only act on H3K9, with no evidence for demethylation of H3K36, while KDM4A/B/C act on both H3K9 and, less efficiently, on H3K36-methylated substrates, substrate selectivity of the human KDM4 histone demethylase subfamily, overview); Homo sapiens [Hillringhaus 2011a]
- evolution (the Drosophila melanogaster HDM gene Dmel\Kdm4A is a homologue of the human JMJD2 family. Dmel\JHMD1, Dmel\JHMD2, and Dmel\Kdm4A are each highly conserved with their human homologue counterparts); Drosophila melanogaster [Lorbeck 2009]
- evolution (the enzyme JMJD2B belongs to the jumonji C (JmjC) domain-containing, iron-dependent dioxygenases (JMJC demethylases)); Homo sapiens [Jang 2017]
- evolution (the enzyme belongs to the JMJD2/KDM4 subfamily (JMJD2A, B, C and D) specifically demethylates H3K9 and H3K36 either di- or trimethylated); Homo sapiens [Verrier 2011a, Verrier 2011b]
- evolution (the enzyme belongs to the Jmjd2 family of H3K9/H3K36 histone demethylases); Mus musculus [Pedersen 2016]
- evolution (the enzyme belongs to the KDM2-8 family, KDM4 (also known as JMJD2) subfamily, which divided into five isoforms A-E); Homo sapiens [Morera 2016]
- evolution (the enzyme belongs to the KDM4/JmjC demethylase histone demethylase family. KDM4F is very similar to KDM4E sharing 94% identity over 369 residues. The selectivity of KDM4 enzymes is determined by multiple interactions within the catalytic domain but outside the active site. Evolutionary analysis of the KDM4 demethylase subfamily); Homo sapiens [Hillringhaus 2011b]

References:
[Ponnaluri 2009a] Ponnaluri, V.; Vavilala, D.; Putty, S.; Gutheil, W.; Mukherji, M. Identification of non-histone substrates for JMJD2A-C histone demethylases (2009), Biochem. Biophys. Res. Commun., 390, 280-284.
[Yang 2010] Yang, J.; Jubb, A.M.; Pike, L.; Buffa, F.M.; Turley, H.; Baban, D.; Leek, R.; Gatter, K.C.; Ragoussis, J.; Harris, A.L. The histone demethylase JMJD2B is regulated by estrogen receptor alpha and hypoxia, and is a key mediator of estrogen induced growth (2010), Cancer Res., 70, 6456-6466.
[Strobl-Mazzulla 2010a] Strobl-Mazzulla, P.H.; Sauka-Spengler, T.; Bronner-Fraser, M. Histone demethylase JmjD2A regulates neural crest specification (2010), Dev. Cell, 19, 460-468.
[Bartova 2011] Bartova, E.; Stixova, L.; Galiova, G.; Harni?arova Horakova, A.; Legartova, S.; Kozubek, S. Mutant genetic background affects the functional rearrangement and kinetic properties of JMJD2b histone demethylase (2011), J. Mol. Biol., 405, 679-695.
[Hillringhaus 2011a] Hillringhaus, L.; Yue, W.W.; Rose, N.R.; Ng, S.S.; Gileadi, C.; Loenarz, C.; Bello, S.H.; Bray, J.E.; Schofield, C.J.; Oppermann, U. Structural and evolutionary basis for the dual substrate selectivity of human KDM4 histone demethylase family (2011), J. Biol. Chem., 286, 41616-41625.
[Ipenberg 2013] Ipenberg, I.; Guttmann-Raviv, N.; Khoury, H.P.; Kupershmit, I.; Ayoub, N. Heat shock protein 90 (Hsp90) selectively regulates the stability of KDM4B/JMJD2B histone demethylase (2013), J. Biol. Chem., 288, 14681-14687.
[Verrier 2011a] Verrier, L.; Escaffit, F.; Chailleux, C.; Trouche, D.; Vandromme, M. A new isoform of the histone demethylase JMJD2A/KDM4A is required for skeletal muscle differentiation (2011), PLoS Genet., 7, e1001390.
[Shi 2011] Shi, L.; Sun, L.; Li, Q.; Liang, J.; Yu, W.; Yi, X.; Yang, X.; Li, Y.; Han, X.; Zhang, Y.; Xuan, C.; Yao, Z.; Shang, Y. Histone demethylase JMJD2B coordinates H3K4/H3K9 methylation and promotes hormonally responsive breast carcinogenesis (2011), Proc. Natl. Acad. Sci. USA, 108, 7541-7546.
[Hancock 2017] Hancock, R.L.; Masson, N.; Dunne, K.; Flashman, E.; Kawamura, A. The activity of JmjC histone lysine demethylase KDM4A is highly sensitive to oxygen concentrations (2017), ACS Chem. Biol., 12, 1011-1019 .
[Morera 2016] Morera, L.; Roatsch, M.; Fuerst, M.C.; Hoffmann, I.; Senger, J.; Hau, M.; Franz, H.; Schuele, R.; Heinrich, M.R.; Jung, M. 4-biphenylalanine- and 3-phenyltyrosine-derived hydroxamic acids as inhibitors of the JumonjiC-domain-containing histone demethylase KDM4A (2016), ChemMedChem, 11, 2063-2083 .
[Pedersen 2016] Pedersen, M.T.; Kooistra, S.M.; Radzisheuskaya, A.; Laugesen, A.; Johansen, J.V.; Hayward, D.G.; Nilsson, J.; Agger, K.; Helin, K. Continual removal of H3K9 promoter methylation by Jmjd2 demethylases is vital for ESC self-renewal and early development (2016), EMBO J., 35, 1550-1564 .
[Liu 2015] Liu, Z.; Chen, X.; Zhou, S.; Liao, L.; Jiang, R.; Xu, J. The histone H3K9 demethylase Kdm3b is required for somatic growth and female reproductive function (2015), Int. J. Biol. Sci., 11, 494-507 .
[Yuan 2016] Yuan, X.; Kong, J.; Ma, Z.; Li, N.; Jia, R.; Liu, Y.; Zhou, F.; Zhan, Q.; Liu, G.; Gao, S. KDM4C, a H3K9me3 histone demethylase, is involved in the maintenance of human ESCC-initiating cells by epigenetically enhancing SOX2 expression (2016), Neoplasia, 18, 594-609 .
[Zoabi 2014] Zoabi, M.; Nadar-Ponniah, P.T.; Khoury-Haddad, H.; Usaj, M.; Budowski-Tal, I.; Haran, T.; Henn, A.; Mandel-Gutfreund, Y.; Ayoub, N. RNA-dependent chromatin localization of KDM4D lysine demethylase promotes H3K9me3 demethylation (2014), Nucleic Acids Res., 42, 13026-13038 .
[Jang 2017] Jang, M.K.; Kim, J.H.; Jung, M.H. Histone H3K9 demethylase JMJD2B activates adipogenesis by regulating H3K9 methylation on PPARgamma and C/EBPalpha during adipogenesis (2017), PLoS ONE, 12, e0168185 .
[Ponnaluri 2009b] Ponnaluri, V.; Vavilala, D.; Putty, S.; Gutheil, W.; Mukherji, M. Identification of non-histone substrates for JMJD2A-C histone demethylases (2009), Biochem. Biophys. Res. Commun., 390, 280-284 .
[Marmorstein 2009b] Marmorstein, R.; Trievel, R.C. Histone modifying enzymes structures, mechanisms, and specificities (2009), Biochim. Biophys. Acta, 1789, 58-68 .
[Black 2013] Black, J.C.; Manning, A.L.; Van Rechem, C.; Kim, J.; Ladd, B.; Cho, J.; Pineda, C.M.; Murphy, N.; Daniels, D.L.; Montagna, C.; Lewis, P.W.; Glass, K.; Allis, C.D.; Dyson, N.J.; Getz, G.; Whetstine, J.R. KDM4A lysine demethylase induces site-specific copy gain and rereplication of regions amplified in tumors (2013), Cell, 154, 541-555 .
[Lorbeck 2009] Lorbeck, M.T.; Singh, N.; Zervos, A.; Dhatta, M.; Lapchenko, M.; Yang, C.; Elefant, F. The histone demethylase Dmel\Kdm4A controls genes required for life span and male-specific sex determination in Drosophila (2009), Gene, 450, 8-17 .
[Hillringhaus 2011b] Hillringhaus, L.; Yue, W.W.; Rose, N.R.; Ng, S.S.; Gileadi, C.; Loenarz, C.; Bello, S.H.; Bray, J.E.; Schofield, C.J.; Oppermann, U. Structural and evolutionary basis for the dual substrate selectivity of human KDM4 histone demethylase family (2011), J. Biol. Chem., 286, 41616-41625 .
[Couture 2007] Couture, J.; Collazo, E.; Ortiz-Tello, P.A.; Brunzelle, J.S.; Trievel, R.C. Specificity and mechanism of JMJD2A, a trimethyllysine-specific histone demethylase (2007), Nat. Struct. Mol. Biol., 14, 689-695 .
[Ng 2007b] Ng, S.S.; Kavanagh, K.L.; McDonough, M.A.; Butler, D.; Pilka, E.S.; Lienard, B.M.; Bray, J.E.; Savitsky, P.; Gileadi, O.; von Delft, F.; Rose, N.R.; Offer, J.; Scheinost, J.C.; Borowski, T.; Sundstrom, M.; Schofield, C.J.; Oppermann, U. Crystal structures of histone demethylase JMJD2A reveal basis for substrate specificity (2007), Nature, 448, 87-91 .
[Lloret-Llinares 2008] Lloret-Llinares, M.; Carre, C.; Vaquero, A.; de Olano, N.; Azorin, F. Characterization of Drosophila melanogaster JmjC+N histone demethylases (2008), Nucleic Acids Res., 36, 2852-2863 .
[Verrier 2011b] Verrier, L.; Escaffit, F.; Chailleux, C.; Trouche, D.; Vandromme, M. A new isoform of the histone demethylase JMJD2A/KDM4A is required for skeletal muscle differentiation (2011), PLoS Genet., 7, e1001390 .
[Chen 2007] Chen, Z.; Zang, J.; Kappler, J.; Hong, X.; Crawford, F.; Wang, Q.; Lan, F.; Jiang, C.; Whetstine, J.; Dai, S.; Hansen, K.; Shi, Y.; Zhang, G. Structural basis of the recognition of a methylated histone tail by JMJD2A (2007), Proc. Natl. Acad. Sci. USA, 104, 10818-10823 .
[Holowatyj 2013] Holowatyj, A.; Yang, Z. The role of histone demethylase GASC1 in cancer and its therapeutic potential (2013), Curr. Cancer. Ther. Rev., 9, 78-85 .
[Kim 2019] Kim, Y.; Lee, D.; Choi, Y.; Jeong, J.; Kwon, S. Benzo[b]tellurophenes as a potential histone H3 lysine 9 demethylase (KDM4) inhibitor (2019), Int. J. Mol. Sci., 20, 5098 .